Causal activity model. Organism: Mus musculus.

1. activity of Nkapl [mutant phenotype: PMID 25875095]
   is causally upstream of or within step 2 (mRNA transcription by RNA polymerase II) [mutant phenotype: PMID 25875095]

2. mRNA transcription by RNA polymerase II
   occurs in: germ cell [PMID 25875095]

3. activity of Nkapl [mutant phenotype: PMID 25875095]
   is causally upstream of or within Notch signaling pathway [mutant phenotype: PMID 25875095]

4. activity of Nkapl [mutant phenotype: PMID 25875095]
   is causally upstream of or within step 5 (protein-containing complex assembly) [mutant phenotype: PMID 25875095]

5. protein-containing complex assembly
   Notch corepressor complex

6. activity of Nkapl [mutant phenotype: PMID 25875095]
   is causally upstream of or within step 7 (pachytene) [mutant phenotype: PMID 25875095]

7. pachytene
   occurs in: spermatocyte [PMID 25875095]

8. activity of Nkapl [mutant phenotype: PMID 25875095]
   is causally upstream of or within step 9 (apoptotic process) [mutant phenotype: PMID 25875095]

9. apoptotic process
   occurs in: spermatocyte [PMID 25875095]

Gene products: Nkapl

Model: Nkapl mouse PMID:25875095